EC 3.6.1.70: guanosine-5'-diphospho-5'-[DNA] diphosphatase (BRENDA)

Harris, J.L.; Jakob, B.; Taucher-Scholz, G.; Dianov, G.L.; Becherel, O.J.; Lavin, M.F. Aprataxin, poly-ADP ribose polymerase 1 (PARP-1) and apurinic endonuclease 1 (APE1) function together to protect the genome against oxidative damage (2009), Hum. Mol. Genet., 18, 4102-4117.
Organisms: Homo sapiens
Protein: APTX (Q7Z2E3)
Function: physiological function (poly-ADP ribose polymerase PARP-1 is required in the recruitment of aprataxin to sites of DNA breaks. Inhibition of PARP activity does not affect aprataxin activity in vitro, it retards its recruitment to sites of DNA damage in vivo)
Application: medicine (cells from patients with ataxia oculomotor apraxia AOA1 show reduced expression of poly-ADP ribose polymerase PARP-1, apurinic endonuclease APE1 and N-glycosylase/DNA lyase OGG1. AOA1 cells exhibit elevated levels of oxidative DNA damage coupled with reduced base excision and gap filling repair efficiencies)

Date, H.; Igarashi, S.; Sano, Y.; Takahashi, T.; Takahashi, T.; Takano, H.; Tsuji, S.; Nishizawa, M.; Onodera, O. The FHA domain of aprataxin interacts with the C-terminal region of XRCC1 (2004), Biochem. Biophys. Res. Commun., 325, 1279-1285.
Organisms: Homo sapiens
Protein: APTX (Q7Z2E3)
Function: physiological function (APTX interacts with X-ray repair cross-complementing group XRCC1, which has an essential role in single-strand DNA break repair. The 20 N-terminal amino acids of the forkhead-associated FHA-domain of APTX are important for its interaction with the C-terminal region (residues 492574) of XRCC1. Poly(ADPribose) polymerase PARP-1 is also co-immunoprecipitated with APTX)
Names used: APTX

Mosesso, P.; Piane, M.; Palitti, F.; Pepe, G.; Penna, S.; Chessa, L. The novel human gene aprataxin is directly involved in DNA single-strand-break repair (2005), Cell. Mol. Life Sci., 62, 485-491.
Organisms: Homo sapiens
Function: physiological function (aprataxin is directly involved in DNA single-strand-break repair)
Variants: T739C (homozygous mutation idientified in a patient with ataxia-oculomotor apraxia type 1)
Application: medicine (cells of an ataxia-oculomotor apraxia type 1 patient, homozygous for aprataxin mutation T739C, treated with camptothecin, inhibitor of DNA topoisomerase I which induces DNA single-strand breaks, show marked and dose-related increases in induced chromosomal aberrations compared to the intrafamilial wild-type control)

Daley, J.M.; Wilson, T.E.; Ramotar, D. Genetic interactions between HNT3/aprataxin and RAD27/FEN1 suggest parallel pathways for 5' end processing during base excision repair (2010), DNA Repair, 9, 690-699.
Organisms: Saccharomyces cerevisiae
Function: physiological function (deletion of the Saccharomyces cerevisiae Hnt3 gene, which encodes the aprataxin homolog, in combination with known DNA repair genes. While Hnt3 single mutants are not sensitive to DNA damaging agents, loss of Hnt3 causes synergistic sensitivity to H2O2 in backgrounds that accumulate strand breaks with blocked termini, including lack of Apn1, Apn2, Tpp1 and Ntg1, Ntg2, Ogg1. Loss of HNT3 in Rad27 mutant cells, which are deficient in long-patch base excision repair, results in synergistic sensitivity to H2O2 and methylmethane sulfonate. Loss of Hnt3 also increases the sister chromatid exchange frequency. Hnt3 deletion partially rescues H2O2 sensitivity in recombination-deficient mutant Rad51 and mutant Rad52 cells)
Names used: HNT3

Gueven, N.; Becherel, O.J.; Kijas, A.W.; Chen, P.; Howe, O.; Rudolph, J.H.; Gatti, R.; Date, H.; Onodera, O.; Taucher-Scholz, G.; Lavin, M.F. Aprataxin, a novel protein that protects against genotoxic stress (2004), Hum. Mol. Genet., 13, 1081-1093.
Organisms: Homo sapiens
Protein: APTX (Q7Z2E3)
Function: physiological function (aprataxin interacts with the repair proteins XRCC1, PARP-1 and p53 and colocalizes with XRCC1 along charged particle tracks on chromatin)
Localisation: nucleolus; nucleoplasm
Source tissue: lymphoblastoid cell
Application: medicine (ataxia-oculomotor apraxia, AOA1, is a neurological disorder with symptoms that overlap those of ataxiatelangiectasia, characterized by abnormal responses to double-strand DNA breaks and genome instability. The gene mutated in AOA1, APTX, codes for aprataxin which contains domains of homology with proteins involved in DNA damage signalling and repair. Cells from AOA1 show enhanced sensitivity to agents that cause single-strand breaks in DNA but there is no evidence for a gross defect in single-strand break repair)

Becherel, O.J.; Gueven, N.; Birrell, G.W.; Schreiber, V.; Suraweera, A.; Jakob, B.; Taucher-Scholz, G.; Lavin, M.F. Nucleolar localization of aprataxin is dependent on interaction with nucleolin and on active ribosomal DNA transcription (2006), Hum. Mol. Genet., 15, 2239-2249.
Organisms: Homo sapiens
Protein: APTX (Q7Z2E3)
Function: physiological function (interaction between aprataxin and nucleolin occurs through their respective N-terminal regions. In cells from patients with ataxia with oculomotor apraxia type 1, AOA1, lacking aprataxin, the stability of nucleolin is significantly reduced. Down-regulation of nucleolin by RNA interference does not affect aprataxin protein levels but abolishes its nucleolar localization)
Localisation: nucleolus (GFP-aprataxin fusion protein colocalizes with nucleolin, nucleophosmin and UBF-1 in nucleoli. Inhibition of ribosomal DNA transcription alters the distribution of aprataxin in the nucleolus. Down-regulation of nucleolin by RNA interference does not affect aprataxin protein levels but abolishes its nucleolar localization)
Application: medicine (in cells from patients with ataxia with oculomotor apraxia type 1, AOA1, lacking aprataxin, the stability of nucleolin is significantly reduced)

Seidle, H.F.; Bieganowski, P.; Brenner, C. Disease-associated mutations inactivate AMP-lysine hydrolase activity of aprataxin (2005), J. Biol. Chem., 280, 20927-20931.
Organisms: Homo sapiens
Protein: APTX (Q7Z2E3)
Substrates and products: Gppp-BODIPY + H2O -> ?; aprataxin possesses an active-site-dependent AMP-lysine and GMP-lysine hydrolase activity that depends additionally on the zinc finger for protein stability and on the forkhead associated domain for enzymatic activity. Aprataxin also shows adenosine-5'-diphospho-5'-[DNA] diphosphatase activity, reaction of EC 3.1.11.7
KM: 0.0131 mM for Gppp-BODIPY (pH 7.2, 22°C)
kcat: 0.0004 s-1 for Gppp-BODIPY (pH 7.2, 22°C)
kcat/KM: 0.031 mM-1 s-1 for Gppp-BODIPY (pH 7.2, 22°C)
Variants: 689insT (recessive mutation associated with ataxia and oculomotor apraxia, huge loss in protein stability); 840delT (recessive mutation associated with ataxia and oculomotor apraxia, huge loss in protein stability); A198V (recessive mutation associated with ataxia and oculomotor apraxia, huge loss in protein stability); D267G (recessive mutation associated with ataxia and oculomotor apraxia, huge loss in protein stability); H260A (recessive mutation associated with ataxia and oculomotor apraxia, huge loss in protein stability); K197Q (recessive mutation associated with ataxia but not oculomotor apraxia, mild presentation allele); P206L (recessive mutation associated with ataxia and oculomotor apraxia, huge loss in protein stability); R199H (recessive mutation associated with ataxia and oculomotor apraxia, protein retains substantial function, consistent with altered activity); V263G (recessive mutation associated with ataxia and oculomotor apraxia, huge loss in protein stability); W279R (recessive mutation associated with ataxia and oculomotor apraxia, huge loss in protein stability); W279X (recessive mutation associated with ataxia and oculomotor apraxia, huge loss in protein stability)
Cloning: expression in Escherichia coli

Raponi, M.; Lancet, J.E.; Fan, H.; Dossey, L.; Lee, G.; Gojo, I.; Feldman, E.J.; Gotlib, J.; Morris, L.E.; Greenberg, P.L.; Wright, J.J.; Harousseau, J.L.; Loewenberg, B.; Stone, R.M.; De Porre, P.; Wang, Y.; Karp, J.E. A 2-gene classifier for predicting response to the farnesyltransferase inhibitor tipifarnib in acute myeloid leukemia (2008), Blood, 111, 2589-2596 .
Organisms: Homo sapiens
Protein: APTX (Q7Z2E3)
Source tissue: bone marrow
Application: medicine (in bone marrow of patients from a phase 2 study of the farnesyltransferase inhibitor tipifarnib in older adults with previously untreated acute myeloid leukemia, te RASGRP1/APTX gene expression ratio predicts response to tipifarnib with the greatest accuracy. RASGRP1 is a guanine nucleotide exchange factor that activates RAS, while APTX (aprataxin) is involved in DNA excision repair)
Names used: aprataxin; APTX

Sykora, P.; Croteau, D.L.; Bohr, V.A.; Wilson, D.M. Aprataxin localizes to mitochondria and preserves mitochondrial function (2011), Proc. Natl. Acad. Sci. USA, 108, 7437-7442 .
Organisms: Homo sapiens
Protein: APTX (Q7Z2E3)
Function: physiological function (depletion of aprataxin in human SHSY5Y neuroblastoma cells and primary skeletal muscle myoblasts results in mitochondrial dysfunction, revealed by reduced citrate synthase activity and mtDNA copy number. mtDNA, not nuclear DNA, has higher levels of background DNA damage on aprataxin knockdown)
Localisation: mitochondrion (isoforms carrying a 42-nt N-terminal mitochondrial targeting sequence are localized to mitochondria)
Source tissue: brain; cerebellum; myoblast (primary skeletal muscle myoblast); SH-SY5Y cell
Subunits: x * 40000, SDS-PAGE